RHEA:34131: olivetolate + neryl diphosphate = cannabinerolate + diphosphate

Left side:
- olivetolate: CHEBI:66950; formula C12H15O4, charge -1; SMILES CCCCCc1cc(O)cc(O)c1C(=O)[O-]
- neryl diphosphate [neryl diphosphate(3−)]: CHEBI:57665; formula C10H17O7P2, charge -3; SMILES CC(C)=CCC/C(C)=C\COP(=O)([O-])OP(=O)([O-])[O-]
Right side:
- cannabinerolate: CHEBI:66961; formula C22H31O4, charge -1; SMILES CCCCCc1cc(O)c(C/C=C(/C)CCC=C(C)C)c(O)c1C(=O)[O-]
- diphosphate [diphosphate(3−)]: CHEBI:33019; formula HO7P2, charge -3; SMILES O=P([O-])([O-])OP(=O)([O-])O
Reaction SMILES (left to right): CCCCCC1=CC(O)=CC(O)=C1C(=O)[O-].CC(C)=CCC/C(C)=C\COP(=O)([O-])OP(=O)([O-])[O-]>>CCCCCC1=CC(O)=C(C/C=C(/C)CCC=C(C)C)C(O)=C1C(=O)[O-].O=P([O-])([O-])OP(=O)([O-])O
Status: approved, chemically balanced.

Literature: PMID:9607329
